Candidate Homo sapiens genes, from OCR of the figure and alias matching: MTOR, IRS1, PTEN, RHEB, PDK1, TSC2, TSC1

Caption: Overview of the PI3K(p85/p110)/AKT/mTOR pathway and small molecule compounds that target this pathway in synergy with OV therapy. (A) Activating (PI3K, AKT, PDK1, mTORC1 and mTORC2) and inhibiting proteins (PTEN, TSC1/2) of the signaling pathway are shown. PI3K consists of catalytic subunit p110 and the regulatory subunit p85. PI3K phosphorylates phosphatidylinositol bisphosphate, which in turn activates PDK1 and AKT. PTEN negatively regulates the activation of AKT, which can inhibit TSC1/2, a negative regulator of mTOR. Active mTOR phosphorylates S6K1 and 4EBP1 leading to increased translation and synthesis of, among others, ISGs []. Targeting this process by means of different small molecule inhibitors (red annotated squares) allows OV replication to proceed for longer, resulting in increased viral spread and efficacy. See the main text for more details. Created with biorender.com. (B) Selected chemical structures of compounds depicted in panel A. All structures throughout were drawn using MarvinSketch (ChemAxon) from publicly available information. Abbreviations: RTK, receptor tyrosine kinase; PDK1, phosphoinositide-dependent kinase 1; IRS1, insulin receptor substrate 1; PTEN, phosphatase and tensin homologue; mTOR, mammalian target of rapamycin. PKR, protein kinase R; Myx, GTP-binding protein MX; AOS, oligoadenylate synthetase; S6K, S6 kinase; 4E-BP1, Eukaryotic translation initiation factor 4E-binding protein 1; Rheb, Ras homolog enriched in brain; IRS1, insulin receptor substrate 1.
Paper: Combining Oncolytic Viruses and Small Molecule Therapeutics: Mutual Benefits. Bart Spiesschaert, et al. Cancers (Basel). 2021 Jul;13(14):3386. PMC8306439, F3
Pathway figure: Combining Oncolytic Viruses and Small Molecule Therapeutics: Mutual Benefits
